Pathway figure: ATP drives ATPase pump, membrane potential and Hh patterning
Paper: Getting in shape: ATP pumps up the volume in Hh signalling. Qian Dong, et al. EMBO J. 2020 Nov 2;39(21):e106564. PMC7604572, F1
Candidate Homo sapiens genes, from OCR of the figure and alias matching: ECD, GAPDH, LPP, SMO

Caption: In the wing imaginal disc, the diffusible ligand Hh exerts its function by binding to its receptor Ptc, which relieves the inhibitory effects of Ptc on Smo. Smo signalling then activates the transcription factor Cubitus interruptus (Ci) and its target genes. The work by Spannl et al () demonstrates that the splicing factor Ecd directly splices several enzymes of the glycolytic pathway, GAPDH,PYK and PDK to drive glycolysis, ATP production and membrane potential via the Na+ (blue)/K+ (orange)‐ATPase pump. The sodium/potassium pump in addition to importing nutrients into the cell is also responsible for transporting a small lipoprotein (LPP)‐associated inhibitor called N‐acylethanolamides (purple) that destabilises Smo to repress Hh signalling and maintain the correct shape of the developing wing imaginal disc.
